Relations of Homo sapiens SYT1 in Comparative Toxicogenomics Database, through Pathway Commons
Gene-to-gene relations here were derived automatically, often by joining two papers through a shared chemical. They need not mean that one gene acts on the other.

SYT1 has its expression controlled by EGF [PMID 24758408]; NOG [PMID 27188386]; PIK3CA [PMID 20453058]; PON1 [PMID 21673326]; TGFB1 [PMID 30165855]; TP73.
SYT1 has its state changed by AQP7 [PMID 11972053, 32406909]; AQP9 [PMID 11972053, 19341753, 32406909]; AS3MT [PMID 28537708, 32406909]; ATOX1 [PMID 16262243, 32278528]; ATP7A [PMID 11350187, 14985339, 15467011, 15923132, 16262243, 21336677 and 5 more]; ATP7B [PMID 16262243, 16549536, 24368744, 24522273, 32278528]; CLDN3 [PMID 16262243, 23053666]; CLDN4 [PMID 16262243, 23053666]; CTSL [PMID 23968587, 32406909]; GSTO1 [PMID 16930657, 32406909]; MTHFR [PMID 16262243, 24583748]; PNP [PMID 12928150, 19248796, 32406909]; SCO1 [PMID 16262243, 21563821]; SCO2 [PMID 16262243, 21563821, 23345593]; SELENBP1 [PMID 16262243, 23720494]; SLC31A1 [PMID 16262243, 25594011, 32278528]; SLC31A2 [PMID 16262243, 24522273]; SLCO1B1 [PMID 16479312, 32406909]; SMIM1 [PMID 16262243, 23720494].
SYT1 is affected by 17beta-estradiol [PMID 20106945, 24758408, 30165855, 31614463]; Aflatoxin B2 alpha [PMID 30157460]; CGP 52608 [PMID 28238834]; Copper [PMID 16262243, 20971185]; Gold [PMID 36057382]; afimoxifene [PMID 21233418]; aflatoxin B1 [PMID 19770486, 20106945, 22100608, 27153756, 30157460]; all-trans-retinoic acid [PMID 21934132, 31521693]; aristolochic acid A [PMID 33212167]; arsenite(3-) [PMID 23974009, 32406909]; benzo[a]pyrene [PMID 27901495]; calcitriol [PMID 16002434]; cisplatin [PMID 21603599, 27392435]; deguelin [PMID 33512557]; diallyl disulfide [PMID 36758788]; dorsomorphin [PMID 27188386]; estrogen [PMID 21233418]; folic acid [PMID 21867686, 25629700]; heroin [PMID 16710320]; irinotecan [PMID 18927307]; ivermectin [PMID 32959892]; methotrexate [PMID 24449571]; paracetamol [PMID 17562736, 25458485, 29067470]; paraquat [PMID 25314302, 32680482, 35430322]; sarin [PMID 19522546].
SYT1 is affected by silicon dioxide [PMID 23806026, 25895662]; sirolimus [PMID 21245298]; sodium arsenite [PMID 22714537, 28589171, 34032870]; temozolomide [PMID 31758290]; tert-butyl hydroperoxide [PMID 15336504]; trichostatin A [PMID 24935251, 26272509, 27188386]; triclosan [PMID 30510588]; valproic acid [PMID 23179753, 25979313, 27188386, 28001369].
SYT1 is in a complex with FGF1; G3BP1; RORA; S100A13.